MNXR187474: reaction in the MetaNetX namespace

Reaction: a 2-[4-(2,4-dihydroxy-6-methylphenyl)-2,4-dioxobutyl]-4,6-dihydroxybenzoyl-[acp] (MNXM164686) = bikisocoumarin (MNXM167325) + ACP (MNXM740696)
Not balanced or not checked.
Compounds:
- a 2-[4-(2,4-dihydroxy-6-methylphenyl)-2,4-dioxobutyl]-4,6-dihydroxybenzoyl-[acp] (MNXM164686; metacycM:CPD-18266), C32H39N3O15PS*2, charge -1, SMILES [*]N[C@@H](COP(=O)([O-])OCC(C)(C)[C@@H](O)C(=O)NCCC(=O)NCCSC(=O)C1=C(CC(=O)CC(=O)C2=C(O)C=C(O)C=C2C)C=C(O)C=C1O)C([*])=O
- bikisocoumarin (MNXM167325; metacycM:CPD-18257), C18H14O7, charge 0, SMILES CC1=CC(O)=CC(O)=C1C(=O)CC1=CC2=C(C(=O)O1)C(O)=CC(O)=C2
- ACP (MNXM740696; seedM:cpd11493)

The same reaction in each source database:
- ModelSEED rxn47496: CPD-18266 = ACP + SMA93
